Reaction class: O1a-O2a:*-C1y:C1y-C1y; O2b-O1a:P1b-*:C1y-C1y
KEGG reaction class RC01776 (atom-type changes at the reaction centre, the different atoms and the matched atoms)

## Substrate-product pairs
  D-Glucose 1-phosphate / Maltose

## Reactions
  2 D-Glucose 1-phosphate + H2O <=> Maltose + 2 Orthophosphate (R00957)
